Reaction: N-acetyl-beta-D-glucosamine 6-phosphate + H(+) + ADP = N-acetyl-beta-D-glucosamine + ATP
Mass and charge balanced.
Compounds:
- N-acetyl-beta-D-glucosamine 6-phosphate (MNXM1364174; chebi:58826), C8H14NO9P, charge -2, SMILES CC(=O)N[C@@H]1[C@@H](O)[C@H](O)[C@@H](COP(=O)([O-])[O-])O[C@H]1O
- H(+) (MNXM1; mnx:PROTON), H, charge 1, SMILES [H+]
- ADP (MNXM40333; chebi:456216), C10H12N5O10P2, charge -3, SMILES NC1=NC=NC2=C1N=CN2[C@@H]1O[C@H](COP(=O)([O-])OP(=O)([O-])[O-])[C@@H](O)[C@H]1O
- N-acetyl-beta-D-glucosamine (MNXM2138; chebi:28009), C8H15NO6, charge 0, SMILES CC(=O)N[C@@H]1[C@@H](O)[C@H](O)[C@@H](CO)O[C@H]1O
- ATP (MNXM3; chebi:30616), C10H12N5O13P3, charge -4, SMILES NC1=NC=NC2=C1N=CN2[C@@H]1O[C@H](COP(=O)([O-])OP(=O)([O-])OP(=O)([O-])[O-])[C@@H](O)[C@H]1O

The same reaction in each source database:
- ModelSEED: ATP + N-Acetyl-beta-D-glucosamine = ADP + H+ + N-Acetyl-D-glucosamine 6-phosphate

Names: ATP:N-acetyl-D-glucosamine 6-phosphotransferase; 2-acetylamino-2-deoxy-D-glucose kinase; ATP:2-acetylamino-2-deoxy-D-glucose 6-phosphotransferase; N-acetylglucosamine kinase; R01201; acetylaminodeoxyglucokinase; acetylglucosamine kinase (phosphorylating)
EC numbers: 2.7.1.59 (N-acetylglucosamine kinase)
Source identifiers: ModelSEED rxn15155
MetaNetX MNXR173167
